# Thiamine metabolism
Organism: Homo sapiens
Source: KEGG-PC, pathway

Members (4):
- NFS1, NTPCR, THTPA, TPK1